Left side:
- daidzein 7-O-beta-D-glucoside [daidzein 7-O-β-D-glucoside]: CHEBI:42202; formula C21H20O9, charge 0; SMILES O=c1c(-c2ccc(O)cc2)coc2cc(O[C@@H]3O[C@H](CO)[C@@H](O)[C@H](O)[C@H]3O)ccc12
- H2O [water]: CHEBI:15377; formula H2O, charge 0; SMILES O
Right side:
- daidzein [daidzein(1−)]: CHEBI:77764; formula C15H9O4, charge -1; SMILES O=c1c(-c2ccc(O)cc2)coc2cc([O-])ccc12
- beta-D-glucose [β-D-glucose]: CHEBI:15903; formula C6H12O6, charge 0; SMILES OC[C@H]1O[C@@H](O)[C@H](O)[C@@H](O)[C@@H]1O
- H(+) [hydron]: CHEBI:15378; formula H, charge 1; SMILES [H+]
Reaction SMILES (left to right): O=C1C(C2=CC=C(O)C=C2)=COC2=C1C=CC(O[C@@H]1O[C@H](CO)[C@@H](O)[C@H](O)[C@H]1O)=C2.[H]O[H]>>O=C1C(C2=CC=C(O)C=C2)=COC2=C1C=CC([O-])=C2.OC[C@H]1O[C@@H](O)[C@H](O)[C@@H](O)[C@@H]1O.[H+]
Status: approved, chemically balanced.

Enzymes curated in Swiss-Prot (4 proteins, 4 organisms):
- Ovis aries (Sheep): LCT, Lactase/phlorizin hydrolase (W5PLZ6; physiological direction left-to-right; experimental; PMID:12594539)
- Homo sapiens (Human): LCT, Lactase/phlorizin hydrolase (P09848; physiological direction left-to-right; by similarity)
- Oryctolagus cuniculus (Rabbit): LCT, Lactase/phlorizin hydrolase (P09849; physiological direction left-to-right; by similarity)
- Rattus norvegicus (Rat): Lct, Lactase/phlorizin hydrolase (Q02401; physiological direction left-to-right; by similarity)

Literature: PMID:11106409, PMID:12594539, PMID:10682580

These participants make up RHEA:69683: daidzein 7-O-beta-D-glucoside + H2O = daidzein + beta-D-glucose + H(+)
Cross-references: MetaCyc RXN-3591
Comment: Published in: "The configurations at the anomeric carbon of the reaction products of some digestive carbohydrases." Semenza, G., Curtius, H.-C., Raunhardt, O. & Muller, M. (1969) Carbohydr. Res.10, 417-428.
